ZSCAN26 (zinc finger and SCAN domain containing 26)
Homo sapiens, CollecTRI

Content: signed transcription factor to target gene interactions collected from curated and text-mined resources

Repressed targets (1):
- FOS (Fos proto-oncogene, AP-1 transcription factor subunit): ExTRI, NTNU curated; PMID 1569959
